S1P3 pathway
Signed pathway graph from NCI-PID. Organism: Homo sapiens.
Genes (10): AKT1, AKT3, CXCR4, JAK2, PAK1, PDGFRB, RAC1, S1PR3, SRC, VEGFA

- ERK1-2 activates or gives rise to (+) ERK1-2-active
- S1P/S1P3/G12/G13 is a complex of G12/G13, S1P, S1PR3
- S1P/S1P3/Gi is a complex of Gi family, S1P, S1PR3
- S1P/S1P3/Gi activates or gives rise to (+) PAK1; RhoA/GTP; ERK1-2-active; CXCR4; SRC; Ca2+; AKT1
- S1P/S1P3/Gi activates transcription of (+) AKT3
- S1P/S1P3/Gi promotes (+) Sinus Bradycardia (process); angiogenesis (process)
- SRC activates or gives rise to (+) JAK2
- CXCR4 activates or gives rise to (+) JAK2
- S1P/S1P3/Gq is a complex of Gq family, S1P, S1PR3
- PDGFB-D/PDGFRB activates or gives rise to (+) AKT1
- RAC1/GDP activates or gives rise to (+) PAK1
- PAK1 promotes (+) endothelial cell migration (process)
- RhoA/GDP activates or gives rise to (+) RhoA/GTP
- RhoA/GTP promotes (+) endothelial cell migration (process)
- S1P/S1P2/Gi promotes (+) angiogenesis (process)
- S1P1/S1P/Gi promotes (+) angiogenesis (process)
- VEGFR1 homodimer/VEGFA homodimer activates transcription of (+) AKT3
- alphaV/beta3 Integrin promotes (+) endothelial cell migration (process)